INTS4 (Homo sapiens): relations recorded in Comparative Toxicogenomics Database
Gene-to-gene relations here were derived automatically, often by joining two papers through a shared chemical. They need not mean that one gene acts on the other.

INTS4 has its expression controlled by PPARA [PMID 19710929].
INTS4 is affected by 17beta-hydroxy-5alpha-androstan-3-one [PMID 17254854]; CGP 52608 [PMID 28238834]; acrolein [PMID 32699268]; aflatoxin B1 [PMID 27153756, 30157460]; alpha-pinene [PMID 32699268]; aristolochic acid A [PMID 33212167]; atrazine [PMID 22378314]; benzo[a]pyrene [PMID 27901495]; copper(II) sulfate [PMID 19549813]; cyclosporin A [PMID 20106945]; exemestane [PMID 17254854]; methyl methanesulfonate [PMID 23649840]; ozone [PMID 32699268]; pirinixic acid [PMID 19710929]; trichostatin A [PMID 24935251]; valproic acid [PMID 24935251]; volatile organic compound [PMID 32699268].
INTS4 is in a complex with RORA.